# Chorismate synthase (gene AROC, UniProt C0M8T9, HMDBP12938); also called CS, 5-enolpyruvylshikimate-3-phosphate phospholyase

Organism: Streptococcus equi subsp. equi 4047
EC: 4.2.3.5
Specific function: Catalyzes the anti-1,4-elimination of the C-3 phosphate and the C-6 proR hydrogen from 5-enolpyruvylshikimate-3-phosphate (EPSP) to yield chorismate, which is the branch point compound that serves as the starting substrate for the three terminal pathways of aromatic amino acid biosynthesis. This reaction introduces a second double bond into the aromatic ring system.
Domains: Chorismate_synt (PF01264)

## Pathways
Biosynthesis of amino acids (map01230); Biosynthesis of secondary metabolites (map01110); chorismate biosynthesis; Phenylalanine, tyrosine and tryptophan biosynthesis (map00400)

## Associated metabolites
D-Erythrose

## Gene Ontology
Biological process: cellular amino acid biosynthetic process; aromatic amino acid family biosynthetic process; chorismate biosynthetic process
Molecular function: chorismate synthase activity

## References
PMID 19325880